A drug

[Properties]
  Formula: C16H23NO
  Exact mass: 245.1780
  Mol weight: 245.36

[Efficacy]
  Muscle relaxant

[Class]
  Musculo-skeletal system agent
  DG02029  Muscle relaxant
  DG01974  Centrally acting muscle relaxant

This drug is Tolperisone (INN).
KEGG drug D08617
Also called: Musclex (TN)

[Classification]
  Anatomical Therapeutic Chemical (ATC) classification > M MUSCULO-SKELETAL SYSTEM > M02 TOPICAL PRODUCTS FOR JOINT AND MUSCULAR PAIN > M02A TOPICAL PRODUCTS FOR JOINT AND MUSCULAR PAIN > M02AX Other topical products for joint and muscular pain > M02AX06 Tolperisone
  Anatomical Therapeutic Chemical (ATC) classification > M MUSCULO-SKELETAL SYSTEM > M03 MUSCLE RELAXANTS > M03B MUSCLE RELAXANTS, CENTRALLY ACTING AGENTS > M03BX Other centrally acting agents > M03BX04 Tolperisone
  Drug groups > Musculo-skeletal system agent > DG02029  Muscle relaxant > DG01974  Centrally acting muscle relaxant > DG00766  Tolperisone

[Comment]
  beta-Aminopropiophenone derivative
  ATC code: M02AX06 M03BX04
  Chemical structure group: DG00766

[Cross-references]
  CAS: 728-88-1
  PubChem: 96025301
  LigandBox: D08617
  J-GLOBAL: J6.952C
